Organism: Rattus norvegicus
Source: CORUM 5.0

Subunits:
1. Snap25
2. Stx2
3. Vamp8

Complex: SNARE complex (Snap25, Stx2, Vamp8)